RHEA:35943: brevianamide F prenyltransferase (deoxybrevianamide E-forming)

Enzyme classification: EC 2.5.1.109, brevianamide F prenyltransferase (deoxybrevianamide E-forming)
Equation: brevianamide F + dimethylallyl diphosphate = deoxybrevianamide E + diphosphate
Left side:
- brevianamide F: CHEBI:64530; formula C16H17N3O2, charge 0; SMILES O=C1N[C@@H](Cc2c[nH]c3ccccc23)C(=O)N2CCC[C@@H]12
- dimethylallyl diphosphate [prenyl diphosphate(3−)]: CHEBI:57623; formula C5H9O7P2, charge -3; SMILES CC(C)=CCOP(=O)([O-])OP(=O)([O-])[O-]
Right side:
- deoxybrevianamide E: CHEBI:72948; formula C21H25N3O2, charge 0; SMILES C=CC(C)(C)c1[nH]c2ccccc2c1C[C@@H]1NC(=O)[C@@H]2CCCN2C1=O
- diphosphate [diphosphate(3−)]: CHEBI:33019; formula HO7P2, charge -3; SMILES O=P([O-])([O-])OP(=O)([O-])O
Reaction SMILES (left to right): [H][C@@]12CCCN1C(=O)[C@H](CC1=CNC3=C1C=CC=C3)NC2=O.CC(C)=CCOP(=O)([O-])OP(=O)([O-])[O-]>>[H][C@@]12CCCN1C(=O)[C@H](CC1=C(C(C)(C)C=C)NC3=C1C=CC=C3)NC2=O.O=P([O-])([O-])OP(=O)([O-])O
Status: approved, chemically balanced.
Cross-references: MetaCyc RXN-14419; KEGG R10456

Enzymes curated in Swiss-Prot (2 proteins, 2 organisms):
- Aspergillus sp. (strain MF297-2): notF, Deoxybrevianamide E synthase notF (E0Y3X1; physiological direction left-to-right; experimental; PMID:20722388)
- Aspergillus versicolor: brePT, Deoxybrevianamide E synthase (I4AY86; physiological direction left-to-right; experimental; PMID:22660767)

Literature: PMID:20722388
